Organism: Caldicellulosiruptor bescii (strain ATCC BAA-1888 / DSM 6725 / KCTC 15123 / Z-1320) (Anaerocellum thermophilum)

Sub-pathway: L-threonine from L-aspartate
Step 4 of 5: Homoserine kinase, gene thrB (Athe_1960), UniProt B9ML57, EC 2.7.1.39
  L-homoserine + ATP = O-phospho-L-homoserine + ADP + H(+) [RHEA:13985]
  Location: Cytoplasm
  Evidence for the pathway: by sequence model

Pathway: L-threonine biosynthesis (amino-acid biosynthesis) in Caldicellulosiruptor bescii (strain ATCC BAA-1888 / DSM 6725 / KCTC 15123 / Z-1320) (Anaerocellum thermophilum).
